Possible Homo sapiens genes, matched automatically to the figure's text: IGFALS, SOD1, AR, TP63, IS1, PDC, PNKD, ALDH1A1, ALDOC, BDH1

Caption: Metabolic pathway deletions and insertions for producing 2,3-BDO for C5/C6 sugars (xylose and glucose) in the Z. mobilis YC1 strain
Paper: Feedstock/pretreatment screening for bioconversion of sugar and lignin streams via deacetylated disc-refining. Darren J. Peterson, et al. Biotechnol Biofuels Bioprod. 2024;17(NA). PMC10998391, F1
Pathway figure: Metabolic pathway deletions and insertions for producing 2,3-BDO for C5/C6 sugars (xylose and glucose) in the Z
